ACSL4 (acyl-CoA synthetase long-chain family member 4)
Signalling relations curated in SPIKE. Organism: Homo sapiens.

- Interacts with: YWHAZ [PMID 15161933]